Operon: yggN
Species: Escherichia coli K-12 MG1655
Database: RegulonDB 14.5
Location: 3100904-3101623, reverse strand
Promoter sequences: the transcription start is the capital letter

Genes in order:
1. yggN (b2958): DUF2884 domain-containing protein YggN

Transcription units:
- yggN, from promoter yggNp1 (sigma24), start -175 from yggN, sequence caaactggatgaggtacgcaccagcgaacttttcgacgtttggtgggactaagaaagcatAcgggcgatgacaaatgcaaa. Unrated evidence.
- yggN, from promoter yggNp2 (sigma24), start -121 from yggN, sequence aagcatacgggcgatgacaaatgcaaaactgcctgatgcgctacgcttatcaggcctggaAagatgcacgatcgagtaggc. Unrated evidence.
- yggN, from promoter yggNp2b, start -17 from yggN, sequence ccggcatggaaaacgcgtactttgttatcaatctggggccagcaaatgctggcctgatttTttcttgagggaagactatga. Unrated evidence.
